MNXR104152: SUF [2Fe-2S] Transfer

Reaction: [2Fe-2S](2+) + SufBCD scaffold complex = SufBCD with bound [2Fe-2S] cluster
Not balanced or not checked.

The same reaction in each source database:
- BiGG S2FE2ST (SUF [2Fe-2S] Transfer): [2Fe-2S] iron-sulfur cluster + SufBCD scaffold complex = 4 H+ + SufBCD with bound [2Fe-2S] cluster
